# octopine oxidase subunit A
KEGG ortholog K24954
Symbol: ooxA

## Reactions catalysed
  Octopine + H2O + Acceptor <=> L-Arginine + Pyruvate + Reduced acceptor (R12707)

## Pathways
  Arginine and proline metabolism (map00330)
  Metabolic pathways (map01100)

## Cross-references
  COG: COG0446

## References
  Zanker H et al. Octopine and nopaline oxidases from Ti plasmids of Agrobacterium tumefaciens: molecular analysis, relationship, and functional characterization. J Bacteriol 176:4511-7 (1994) PMID:8045881
